Serine/threonine-protein kinase H2 (gene PSKH2, UniProt Q96QS6, HMDBP09497, locus 8q21.3); also called PSK-H2, Protein serine kinase H2

Organism: Homo sapiens
Type: enzyme
EC: 2.7.11.1
General function: Involved in protein kinase activity
Specific function: ATP + a protein = ADP + a phosphoprotein
Domains: Pkinase (PF00069)

Associated metabolites:
Adenosine triphosphate; ADP

Gene Ontology:
Function: catalytic activity; protein kinase activity; protein serine/threonine kinase activity; atp binding; adenyl ribonucleotide binding; adenyl nucleotide binding; purine nucleoside binding; nucleoside binding; kinase activity; transferase activity, transferring phosphorus-containing groups; transferase activity; binding
Process: protein amino acid phosphorylation; phosphorylation; phosphate metabolic process; phosphorus metabolic process; cellular metabolic process; metabolic process

References:
PMID 15489334, PMID 17344846